MAPKAPK2
Organism: Homo sapiens
Modification: phosphorylation
Protein name: MAP kinase-activated protein kinase 2

Substrates and sites (the sources may list a subunit or partner of the modifying enzyme):
1. AATF: Thr366 [PhosphoSite, REACH, SIGNOR, Sparser; PMID 22909821, 26119506, 32587828]
2. AGO2: Ser387 [HPRD, PhosphoSite, REACH, SIGNOR, Sparser; PMID 18476811, 20626350, 22936947, 23603119, 27701455, 28757069]
3. AKT1: Ser473 [HPRD, PhosphoSite, RLIMS-P, phosphoELM; PMID 8978681]
4. ALOX5: Ser272 [HPRD, KEA, PhosphoSite, REACH, RLIMS-P, Reactome, SIGNOR, Sparser, dbPTM, phosphoELM; PMID 10779545, 11844797, 16005851, 18978352, 26210919, 31871543]
5. ARPC5: Ser77 [HPRD, KEA, PhosphoSite, REACH, SIGNOR, Sparser; PMID 12829704, 20068231, 18725535, 22792454]; Ser80 [HPRD, PhosphoSite]
6. BAG2: Ser20 [HPRD, KEA, PhosphoSite, RLIMS-P, SIGNOR, Sparser, phosphoELM; PMID 15271996, 19651622, 20068231]
7. BCL2L1: Ser62 [PhosphoSite, phosphoELM]
8. BECN1: Ser90 [PhosphoSite, REACH, RLIMS-P, SIGNOR, Sparser; PMID 25693418, 26546165, 29371398, 30767700, 31877888]
9. CAD: Thr456 [KEA; PMID 10659854, 11872754]
10. CDC25B: Ser169 [KEA, PhosphoSite, REACH, phosphoELM; PMID 15908796, 16861915]; Ser282 [KEA; PMID 12400006, 15629715]; Ser309 [KEA; PMID 12400006, 15629715]; Ser323 [KEA, PhosphoSite, REACH, Sparser, phosphoELM; PMID 12400006, 15629715, 16488126, 19230643, 20932473, 25993413]; Ser353 [HPRD, KEA, PhosphoSite, RLIMS-P, phosphoELM; PMID 15128871, 16861915]; Ser375 [HPRD, KEA, PhosphoSite, phosphoELM; PMID 15150265]
11. CDC25C: Ser216 [HPRD, KEA, PhosphoSite, phosphoELM; PMID 9543386]
12. CEP131: Ser47 [PhosphoSite, REACH, SIGNOR, Sparser; PMID 26616734, 29932434]; Ser78 [PhosphoSite, REACH, RLIMS-P, SIGNOR, Sparser; PMID 26616734, 29932434]
13. COPS5: Ser177 [PhosphoSite, REACH; PMID 34244488]
14. CREB1: Ser133 [HPRD, KEA, PhosphoSite, phosphoELM; PMID 11018520, 11160957, 11175347, 11698596, 11909979, 11969286, 12235136, 12356771, 15733869, 7958915, 8688081, 8887554, 9528766, 9687510, 9829964]
15. CRYAB: Ser59 [KEA; PMID 16928191]
16. DAZL: Ser65 [PhosphoSite, REACH, RLIMS-P, Sparser; PMID 27280388]
17. DDX5: Ser198 [PhosphoSite, RLIMS-P; PMID 23482664]
18. EEF2K: Ser377 [HPRD, KEA, PhosphoSite, SIGNOR, phosphoELM; PMID 12171600, 14709557]
19. ESR1: Ser118 [KEA; PMID 10949034, 12093745, 12118371, 15059947, 15461668, 15528270, 16076840, 7491495, 7838153, 9528769]
20. ETV1: Ser191 [HPRD, KEA, PhosphoSite, SIGNOR, phosphoELM; PMID 11551945, 12213813, 12569367, 12917345]; Ser216 [HPRD, KEA, PhosphoSite, SIGNOR, phosphoELM; PMID 11551945, 12213813, 12569367, 12917345]
21. GJA1: Ser255 [PhosphoSite]; Ser279 [PhosphoSite]; Ser282 [PhosphoSite]
22. HNRNPA0: Ser84 [PhosphoSite, REACH, SIGNOR, Sparser, dbPTM; PMID 12456657, 25716654, 26602816, 17287340, 20932473]
23. HSF1: Ser121 [HPRD, KEA, PhosphoSite, REACH, Reactome, SIGNOR, Sparser, dbPTM, phosphoELM; PMID 16278218, 19936221, 21687820, 23863046, 24705157]
24. HSPA1L: Ser241 [PhosphoSite, SIGNOR, Sparser; PMID 31642047]
25. HSPB1: Ser15 [HPRD, KEA, PhosphoSite, REACH, RLIMS-P, SIGNOR, Sparser, dbPTM, phosphoELM; PMID 1332886, 16565220, 18088087, 18212344, 18669648, 18691976, 18767875, 19007248, 19562805, 19651622, 19664994, 20058876, 20068231, 20166139, 20230923, 10383393, 11383510, 12096113, 15302935, 16964243, 7799959, 93076920, 14717697, 17576778, 18720982, 20626350, 21575178, 25048900, 28460458, 28850076, 33987205, 34516752, 17081983, 8774846]; Ser78 [HPRD, KEA, PhosphoSite, REACH, RLIMS-P, SIGNOR, Sparser, dbPTM, phosphoELM; PMID 1332886, 18212344, 18767875, 20058876, 20068231, 10383393, 11383510, 12096113, 15302935, 17081983, 1730670, 7799959, 93076920, 12367505, 17576778, 18720982, 18950704, 20626350, 21575178, 23112078, 25048900, 28460458, 29330367, 34516752, 8307152, 15976317, 19166925, 8774846]; Ser82 [HPRD, KEA, PhosphoSite, REACH, SIGNOR, Sparser, dbPTM, phosphoELM; PMID 1332886, 16565220, 16964243, 17924679, 18088087, 18212344, 18578522, 18669648, 18691976, 18707149, 18767875, 19007248, 19415658, 19562805, 19651622, 19664994, 19664995, 19691289, 20058876, 20068231, 20166139, 15302935, 15728188, 16097034, 17081983, 1730670, 7799959, 93076920, 12367505, 18720982, 20626350, 21575178, 25048900, 28460458, 34516752, 8307152, 10383393, 15976317, 18187866, 19166925, 19369195, 19413330, 8774846]
26. KRT18: Ser53 [HPRD, PhosphoSite, phosphoELM]
27. KRT20: Ser13 [PhosphoSite, RLIMS-P, SIGNOR, dbPTM; PMID 20724476, 16608857]
28. LIMK1: Ser323 [KEA, PhosphoSite, REACH, SIGNOR, dbPTM; PMID 16456544, 25134715]
29. LPCAT2: Ser34 [REACH, SIGNOR, Sparser; PMID 20663880, 24742674]
30. LSP1: Ser142 [KEA; PMID 8995217]; Ser190 [HPRD, KEA; PMID 19413330, 20058876, 20166139, 8995217]; Ser204 [HPRD, KEA, SIGNOR, phosphoELM; PMID 8995217]; Ser252 [HPRD, KEA, PhosphoSite, SIGNOR, dbPTM, phosphoELM; PMID 19413330, 20058876, 20166139, 8995217, 17481585, 19367720]; Ser332 [HPRD, PhosphoSite, phosphoELM]; Ser380 [HPRD, PhosphoSite, phosphoELM]
31. MAPKAPK2: Thr338 [HPRD, KEA, PhosphoSite, phosphoELM; PMID 8846784]
32. MDM2: Ser157 [PhosphoSite, REACH, Sparser; PMID 15688025, 19738896]; Ser163 [PhosphoSite, phosphoELM]; Ser166 [PhosphoSite, SIGNOR, Sparser; PMID 15688025, 19738896]; Ser172 [HPRD, PhosphoSite, phosphoELM]
33. MRTFA: Ser312 [PhosphoSite, REACH, RLIMS-P; PMID 27492266]; Ser333 [PhosphoSite, REACH; PMID 27492266]
34. NCOA1: Thr1179 [KEA; PMID 10660621, 12163482]; Ser1185 [KEA; PMID 10660621, 12163482]
35. NELFE: Ser51 [PhosphoSite, Sparser; PMID 29523821]; Ser115 [PhosphoSite, REACH; PMID 34295816]; Ser251 [PhosphoSite]
36. PARN: Ser557 [HPRD, PhosphoSite, REACH, SIGNOR, Sparser, dbPTM, phosphoELM; PMID 20932473, 28964725, 31936572, 16964243, 18669648, 19690332]
37. PDE4A: Ser152 [SIGNOR; PMID 21323643]
38. PDE4D: Ser133 [PhosphoSite]
39. PFKFB3: Ser461 [PhosphoSite]
40. PIAS1: Ser522 [HPRD, PhosphoSite, REACH, SIGNOR, Sparser, phosphoELM; PMID 23202365, 24705157, 27559144]
41. PLK1: Ser326 [KEA, PhosphoSite, REACH, RLIMS-P, SIGNOR, Sparser; PMID 18695677, 29769307]; Ser383 [KEA, PhosphoSite; PMID 18695677]
42. POU5F1: Ser93 [PhosphoSite]; Ser111 [PhosphoSite, SIGNOR, Sparser; PMID 32409685]
43. RBM7: Ser136 [PhosphoSite]; Ser204 [PhosphoSite]
44. RCSD1: Ser179 [HPRD, PhosphoSite, REACH, RLIMS-P, SIGNOR, Sparser, dbPTM; PMID 15850461, 19367720, 19690332]; Ser244 [PhosphoSite, REACH, SIGNOR, Sparser; PMID 15850461]
45. RIPK1: Ser320 [PhosphoSite, REACH, RLIMS-P, Sparser; PMID 28506461, 29452637, 29471568, 29642005, 31519887, 34307691]
46. RPS6KA3: Ser386 [dbPTM; PMID 18691976, 19369195]
47. RTN4: Ser107 [HPRD, PhosphoSite, SIGNOR, Sparser, phosphoELM; PMID 16095439, 22024359]
48. SRF: Ser85 [HPRD, KEA, PhosphoSite, phosphoELM; PMID 10318869, 11859076, 1547771, 92191991]; Ser103 [HPRD, KEA, PhosphoSite, REACH, SIGNOR, Sparser, phosphoELM; PMID 10318869, 10753652, 12171911, 8413226, 21074607]
49. STAT3: Ser726 [KEA; PMID 10446219, 10521505, 11335711, 11350938, 12576423, 12763138, 14551213, 15465816, 9343414, 9872331]; Ser727 [KEA, REACH, Sparser; PMID 10446219, 10521505, 11335711, 11350938, 12576423, 12763138, 14551213, 15465816, 9343414, 9872331, 27458446, 29662014]
50. TAB3: Ser506 [PhosphoSite, dbPTM; PMID 18021073]
51. TH: Ser19 [HPRD, KEA, PhosphoSite, SIGNOR, phosphoELM; PMID 11359875, 6150037, 7901013, 1680128]; Ser40 [HPRD, KEA, PhosphoSite, SIGNOR, phosphoELM; PMID 7901013, 11359875, 12421349]; Ser44 [PhosphoSite]; Ser67 [PhosphoSite]; Ser71 [HPRD, PhosphoSite, phosphoELM]; Ser404 [PhosphoSite]; Ser435 [HPRD, PhosphoSite]
52. TP53: Ser20 [HPRD, PhosphoSite, REACH, Sparser, phosphoELM; PMID 15629715, 22828869]
53. TRIM28: Ser473 [PhosphoSite]
54. TRIM29: Ser550 [PhosphoSite, REACH, SIGNOR, Sparser; PMID 24469230, 26119506, 26838517, 35054873]; Ser552 [PhosphoSite, REACH, Sparser; PMID 24469230]
55. TSC2: Ser1210 [KEA; PMID 12582162]; Ser1211 [KEA; PMID 12582162]; Ser1254 [HPRD, KEA, PhosphoSite, REACH, SIGNOR, Sparser, phosphoELM; PMID 12582162, 26844254, 26844273]
56. UBE2J1: Ser184 [REACH, RLIMS-P, SIGNOR, Sparser; PMID 24020373, 26119506]
57. VIM: Ser39 [HPRD, KEA, PhosphoSite, REACH, phosphoELM; PMID 11895474, 12761892, 2500966]; Ser51 [HPRD, KEA, PhosphoSite, REACH, RLIMS-P, phosphoELM; PMID 11895474, 12761892, 15713670]; Ser56 [HPRD, KEA, PhosphoSite, phosphoELM; PMID 12761892, 15345747, 15713670, 15766329, 16565220, 16964243, 17081983, 7983050]; Ser83 [HPRD, KEA, PhosphoSite, phosphoELM; PMID 10852918, 12761892, 15345747, 16140754, 9794428]
58. WNK4: Ser575 [PhosphoSite, REACH, Sparser; PMID 26732173]
59. YWHAZ: Ser58 [HPRD, KEA, PhosphoSite, RLIMS-P, SIGNOR, phosphoELM; PMID 12861023, 11956222, 16376338, 9705322]
60. ZFP36: Ser52 [HPRD, KEA, REACH, RLIMS-P, Sparser; PMID 14688255, 15535838, 19416727, 19542371, 20595389, 21776382, 22428854, 23028406, 23272005, 23602935, 24705157, 27597652, 27708140, 28659609, 29444957, 33987205, 34090459]; Ser60 [HPRD, KEA, REACH, Reactome, SIGNOR, dbPTM; PMID 14688255, 25535763, 26926077, 15014438]; Ser66 [SIGNOR; PMID 14688255]; Ser113 [SIGNOR; PMID 14688255]; Ser184 [SIGNOR; PMID 14688255]; Ser186 [HPRD, KEA, REACH, RLIMS-P, Reactome, SIGNOR, Sparser, dbPTM; PMID 14688255, 18669648, 16508015, 19416727, 19542371, 20595389, 21776382, 23272005, 24705157, 26926077, 27220464, 29444957, 33987205, 34090459, 15014438]
61. ZFP36L1: Ser54 [PhosphoSite, REACH, Reactome, SIGNOR, Sparser; PMID 18326031, 26280535, 27708140]; Ser92 [PhosphoSite, REACH, RLIMS-P, Reactome, SIGNOR, Sparser; PMID 18326031, 26280535, 26310847, 27708140]; Ser203 [PhosphoSite, REACH, Reactome, SIGNOR, Sparser; PMID 18326031, 26280535, 26310847, 27708140]